arsenic trypanothione (cpd46545) in ModelSEED biochemistry

formula C27H49AsN9O11S2, charge 1, mass 814.779; SMILES [NH3+][C@@H](CCC(=O)N[C@H]1CS[As](O)SC[C@H](NC(=O)CC[C@H]([NH3+])C(=O)[O-])C(=O)NCC(=O)NCCC[NH2+]CCCCNC(=O)CNC1=O)C(=O)[O-]; InChIKey NDLHOAHWHCLKBN-JDTVAEFNSA-O

MetaCyc CPD-24388

Formed in:
- H+ + TSH + Arsenite <=> 2 H2O + arsenic trypanothione (rxn57132)
- H2O [inside] + ATP [inside] + arsenic trypanothione [inside] => ADP [inside] + Phosphate [inside] + H+ [inside] + arsenic trypanothione [outside] (rxn58698)